MNXR163466: reaction in the MetaNetX namespace

Reaction: itaconate (MNXM1747) = 2-Hydroxyparaconate (MNXM814665)
Not balanced or not checked.
Compounds:
- itaconate (MNXM1747; chebi:17240), C5H4O4, charge -2, SMILES C=C(CC(=O)[O-])C(=O)[O-]
- 2-Hydroxyparaconate (MNXM814665; keggC:C21632), C5H6O5, charge 0, SMILES O=C1CC(O)(C(=O)O)CO1

The same reaction in each source database:
- KEGG R11750: Itaconate <=> 2-Hydroxyparaconate
